Deleted entry
EC 3.1.2.8
Class: Hydrolases > Acting on ester bonds > Thioester hydrolases

Comment
Deleted entry: S-acetoacylglutathione hydrolase. Now included with EC 3.1.2.6 hydroxyacylglutathione hydrolase

History
EC 3.1.2.8 created 1961, deleted 1978
